Organism: Bordetella avium (strain 197N)

Sub-pathway: L-leucine from 3-methyl-2-oxobutanoate
Step 2 of 4: 3-isopropylmalate dehydratase small subunit, gene leuD (BAV2269), UniProt Q2KYL4, EC 4.2.1.33
  (2R,3S)-3-isopropylmalate = (2S)-2-isopropylmalate [RHEA:32287]
  Function: Catalyzes the isomerization between 2-isopropylmalate and 3-isopropylmalate, via the formation of 2-isopropylmaleate.
  Evidence for the pathway: by sequence model
Step 3 of 4: 3-isopropylmalate dehydrogenase, gene leuB (BAV2268), UniProt Q2KYL5, EC 1.1.1.85
  (2R,3S)-3-isopropylmalate + NAD(+) = 4-methyl-2-oxopentanoate + CO2 + NADH [RHEA:32271]
  Cofactors: Mg(2+), Mn(2+)
  Location: Cytoplasm
  Evidence for the pathway: by sequence model

Pathway: L-leucine biosynthesis (amino-acid biosynthesis) in Bordetella avium (strain 197N).
